Rpl18: innate immunity interactions
Curated in InnateDB. Organism: Mus musculus.

- Eed interacts with Rpl18 (physical association). coimmunoprecipitation, stem cell, embryo, PMID 24457600; affinity chromatography technology, PMID 24457600